Organism: Shewanella baltica (strain OS155 / ATCC BAA-1091)

Sub-pathway: AMP from ADP
Step 1 of 1: Adenylate kinase, gene adk (Sbal_2546), UniProt A3D5M6, EC 2.7.4.3
  AMP + ATP = 2 ADP [RHEA:12973]
  Location: Cytoplasm
  Evidence for the pathway: by sequence model

Sub-pathway: AMP from adenine
Step 1 of 1: Adenine phosphoribosyltransferase, gene apt (Sbal_2575), UniProt A3D5Q5, EC 2.4.2.7
  AMP + diphosphate = 5-phospho-alpha-D-ribose 1-diphosphate + adenine [RHEA:16609]
  Location: Cytoplasm
  Function: Catalyzes a salvage reaction resulting in the formation of AMP, that is energically less costly than de novo synthesis.
  Evidence for the pathway: by sequence model

Pathway: AMP biosynthesis via salvage pathway (purine metabolism) in Shewanella baltica (strain OS155 / ATCC BAA-1091).
